GLYR1-KDM1B complex involved in epigenetic maintenance of chromatin in transcription-competent conformation (Human)
GO-CAM causal activity model. Organism: Homo sapiens.
Gene products: GLYR1, KDM1B

Steps, upstream to downstream:
1. chromatin-protein adaptor activity, enabled by GLYR1 [direct assay: PMID 30970244]
   input: KDM1B [PMID 30970244]; histone H3-containing nucleosome [PMID 30970244]
   occurs in: chromatin [PMID 30970244]
   part of: transcription initiation-coupled chromatin remodeling [PMID 30970244]
   directly positively regulates (+) step 2 (KDM1B FAD-dependent H3K4me/H3K4me3 demethylase activity) [direct assay: PMID 30970244]

2. FAD-dependent H3K4me/H3K4me3 demethylase activity, enabled by KDM1B [direct assay: PMID 30970244]
   occurs in: chromatin [PMID 30970244]
   part of: transcription initiation-coupled chromatin remodeling [PMID 30970244]